D-alanine biosynthesis in Mycobacterium leprae (strain TN)

Class: Amino-acid biosynthesis

Sub-pathway: D-alanine from L-alanine
Step 1 of 1: Alanine racemase, gene alr (ML0375), UniProt P38056, EC 5.1.1.1
  L-alanine = D-alanine [RHEA:20249]
  Cofactors: pyridoxal 5'-phosphate
  Evidence for the pathway: by sequence model
